methyl-3-hydroxyl diphosphate (cpd15890) in ModelSEED biochemistry

formula C5H11O8P2, charge -3, mass 261.0

BiGG m3hdp

Formed in:
- 5-diphosphomevalonate <=> CO2 + methyl-3-hydroxyl diphosphate (rxn10503)
Consumed in:
- Isopentenyldiphosphate + methyl-3-hydroxyl diphosphate <=> PPi + 3-hydroxy-geranyl diphsophate (rxn10498)